Tricarboxylic acid cycle in Neurospora crassa (strain ATCC 24698 / 74-OR23-1A / CBS 708.71 / DSM 1257 / FGSC 987)

Class: Carbohydrate metabolism

Member: Succinate dehydrogenase [ubiquinone] cytochrome b small subunit, mitochondrial, gene B18P24.060, UniProt Q7SGY6
  Location: Mitochondrion inner membrane; Multi-pass membrane protein
  Function: Membrane-anchoring subunit of succinate dehydrogenase (SDH) that is involved in complex II of the mitochondrial electron transport chain and is responsible for transferring electrons from succinate to ubiquinone (coenzyme Q).

Sub-pathway: isocitrate from oxaloacetate
Step 1 of 2: Citrate synthase, mitochondrial, gene cit-1, UniProt P34085, EC 2.3.3.16
  oxaloacetate + acetyl-CoA + H2O = citrate + CoA + H(+) [RHEA:16845]
  Location: Mitochondrion matrix

Sub-pathway: succinate from succinyl-CoA (ligase route)
Step 1 of 1: Succinate--CoA ligase [ADP-forming] subunit alpha, mitochondrial, gene tca-8, UniProt Q9P727, EC 6.2.1.5
  succinate + ATP + CoA = succinyl-CoA + ADP + phosphate [RHEA:17661]
  Location: Mitochondrion
  Evidence for the pathway: curator inference (PMID:15522735)
Step 1 of 1: Succinate--CoA ligase [ADP-forming] subunit beta, mitochondrial, gene tca-9, UniProt Q9P567, EC 6.2.1.5
  succinate + ATP + CoA = succinyl-CoA + ADP + phosphate [RHEA:17661]
  Cofactors: Mg(2+)
  Location: Mitochondrion
  Function: Succinyl-CoA synthetase functions in the citric acid cycle (TCA), coupling the hydrolysis of succinyl-CoA to the synthesis of ATP and thus represents the only step of substrate-level phosphorylation in the TCA. The beta subunit provides nucleotide specificity of the enzyme and binds the substrate succinate, while the binding sites for coenzyme A and phosphate are found in the alpha subunit.
  Evidence for the pathway: curator inference (PMID:15522735)
